Kinetic measurements of one enzymatic reaction
Thermus thermophilus: tRNA (adenine58-N1)-methyltransferase (EC 2.1.1.220), trmI (Q8GBB2). Source: Crystal structure of Thermus thermophilus tRNA m1A58 methyltransferase and biophysical characterization of its interaction with tRNA (PMID 18262540).
  forward direction

Reaction: tRNA + Methyltransferase <-> Methyltransferase-tRNA complex (SABIO-RK)